aroclor 1248
Macaca mulatta, Comparative Toxicogenomics Database, MeSH C028617

Effects on cell and tissue processes:
- aroclor 1248 affects cognition (PMID 3149182)
- aroclor 1248 affects developmental process (PMID 6770099, 825993)
- aroclor 1248 results in increased locomotion involved in locomotory behavior (PMID 6798510)
